# CD69
Organism: Homo sapiens
Identifier: Q07108
Protein name: Early activation antigen CD69

Regulation collected from pathway and interaction resources:
1. LGALS1 (Galectin-1) acts on CD69 [ICELLNET, UniProt, connectomeDB2020; PMID 21427408, 24752896]
2. MXRA5 (Matrix-remodeling-associated protein 5) acts on CD69 [Cellinker; PMID 32589946]
3. MYL9 (Myosin regulatory light polypeptide 9) acts on CD69 [connectomeDB2020; PMID 28783682]
4. S100A8 (Protein S100-A8) acts on CD69 [CellTalkDB; PMID 26296369]
5. Signalling regulators without a cited paper, each activates CD69: HRAS, IL15, PHGDH [Wang]
6. NFKB1 complex induces transcription of CD69 [ExTRI, TRRUST; PMID 10480634, 11981162, 16670309, 23546309, 9580241]
7. NFKB1+NFKB2 complex induces transcription of CD69 [ExTRI, TRRUST; PMID 10480634, 11981162, 16670309, 23546309, 9580241]
8. NFKB1+REL complex induces transcription of CD69 [ExTRI, TRRUST; PMID 10480634, 11981162, 16670309, 23546309, 9580241]
9. NFKB1+RELA complex induces transcription of CD69 [ExTRI, TRRUST; PMID 10480634, 11981162, 16670309, 23546309, 9580241]
10. NFKB1+RELB complex induces transcription of CD69 [ExTRI, TRRUST; PMID 10480634, 11981162, 16670309, 23546309, 9580241]
11. NFKB2 complex induces transcription of CD69 [ExTRI, TRRUST; PMID 10480634, 11981162, 16670309, 23546309, 9580241]
12. NFKB2+REL complex induces transcription of CD69 [ExTRI, TRRUST; PMID 10480634, 11981162, 16670309, 23546309, 9580241]
13. NFKB2+RELA complex induces transcription of CD69 [ExTRI, TRRUST; PMID 10480634, 11981162, 16670309, 23546309, 9580241]
14. NFKB2+RELB complex induces transcription of CD69 [ExTRI, TRRUST; PMID 10480634, 11981162, 16670309, 23546309, 9580241]
15. REL complex induces transcription of CD69 [ExTRI, TRRUST; PMID 10480634, 11981162, 16670309, 23546309, 9580241]
16. RELA complex induces transcription of CD69 [ExTRI, TRRUST; PMID 10480634, 11981162, 16670309, 23546309, 9580241]
17. RELA+RELB complex induces transcription of CD69 [ExTRI, TRRUST; PMID 10480634, 11981162, 16670309, 23546309, 9580241]
18. RELB complex induces transcription of CD69 [ExTRI, TRRUST; PMID 10480634, 11981162, 16670309, 23546309, 9580241]
19. REL+RELA complex induces transcription of CD69 [ExTRI, TRRUST; PMID 10480634, 11981162, 16670309, 23546309, 9580241]
20. REL+RELB complex induces transcription of CD69 [ExTRI, TRRUST; PMID 10480634, 11981162, 16670309, 23546309, 9580241]
21. FOS (Protein c-Fos) induces transcription of CD69 [ARACNe-GTEx, ExTRI, PAZAR, RegNetwork, TRED, DoRothEA confidence A; PMID 11262396]
22. FOXP3 (Forkhead box protein P3) regulates transcription of CD69 [HTRIdb; PMID 20554955]
23. NFKB1 (Nuclear factor NF-kappa-B p105 subunit) induces transcription of CD69 [ENCODE-proximal, RegNetwork, TRED, TRRUST, DoRothEA confidence A; PMID 10480634]
24. RELA (Transcription factor p65) induces transcription of CD69 [IntAct, TRRUST, DoRothEA confidence A; PMID 10480634]
25. SLA2 (Src-like-adapter 2) regulates transcription of CD69 [TRRUST; PMID 11696592]
26. hsa-miR-92a-3p targets the mRNA of CD69 [miRTarBase; PMID 26937033]
27. Small molecules without a cited paper, each acts on CD69: 65628 [CancerDrugsDB]
28. Binding partners, no direction known: CD69 [HINT, HPRD; PMID 11036086, 18959746, 20054122, 37039481]; TMEM190 [HuRI, IntAct; PMID 25416956, 32296183]

Intercellular roles and location: adhesion, cell adhesion, cell surface, cell surface ligand, extracellular, intracellular, plasma membrane, receptor, transmembrane, transmembrane predicted